# C1b-C2a:O1a-*:C2b-C2b; C2c-C1d:*-O1a:C1a+C1b+C2b-C1a+C1b+C2b; O1a-O1a:C1b+*-*+C1d:*-*
KEGG reaction class RC02837 (atom-type changes at the reaction centre, the different atoms and the matched atoms)

## Substrate-product pairs
  Geraniol / Linalool
  Geraniol / (+)-Linalool

## Reactions
  Geraniol <=> (+)-Linalool (R09708)
  Linalool <=> Geraniol (R11866)

## Pathways
  Monoterpenoid biosynthesis (rn00902)
  Biosynthesis of secondary metabolites (rn01110)

## Orthologs
  linalool dehydratase / geraniol isomerase [EC:4.2.1.127 5.4.4.4] (K20614)
